Complex: Interferon alpha receptor-ligand complex, IFNA2 variant
Organism: Homo sapiens
Complex Portal accession: CPX-5995
Also called: Type I IFN receptor-ligand complex; Type I interferon receptor-ligand complex; Interferon alpha beta receptor-ligand complex; IFNAR complex
Assembly: Heterotrimer

Receptor-ligand complex whose formation is triggered in response to viruses, bacteria or microbial nucleic acids to engage downstream signalling pathways that activate innate and adaptive immune responses. Following complex assembly TYK2 (P29597) and/or members of the JAK family of tyrosine-protein kinases are activated by reciprocal transphosphorylation. Subsequently, they phosphorylate several tyrosine residues in the membrane-distal, intracellular domains of IFNAR1 and IFNAR2, which, in turn, recruit further effector proteins that propagate downstream signalling.

Properties: There are three different types of IFNs (I-III), and the type I IFNs are the largest family. It can be divided into five classes (IFN-alpha, beta, epsilon, kappa and omega), of which IFN-alpha can be further divided into 12 subtypes (IFNA1,2,4,5,6,7,8,10,14,16,17,21). IFNAR1 and IFNAR2 are present as monomers at the plasma membrane of unstimulated cells. Upon stimulus induction (e.g. viral infection), type I IFNs bind IFNAR1 and IFNAR2 triggering the formation of an active signalling complex.

Gene Ontology: type I interferon signaling pathway (GO:0060337); type I interferon receptor activity (GO:0004905); cellular response to virus (GO:0098586); protein tyrosine kinase activity (GO:0004713)

Components:
1. IFNA2 (Interferon alpha-2, UniProt P01563), 1 copy
2. IFNAR1 (Interferon alpha/beta receptor 1, UniProt P17181), 1 copy
3. IFNAR2 (Interferon alpha/beta receptor 2, UniProt P48551), 1 copy

Evidence: physical interaction evidence used in manual assertion (ECO:0000353); wwpdb:3SE3
References: PMID 30936491, PMID 23046138